Reaction catalysed:
- dibenzothiophene 5,5-dioxide + FMNH2 + NADH + O2 = 2'-hydroxybiphenyl-2-sulfinate + FMN + NAD(+) + H2O + H(+)
Rhea reactions: dibenzothiophene 5,5-dioxide + FMNH2 + NADH + O2 = 2'-hydroxybiphenyl-2-sulfinate + FMN + NAD(+) + H2O + H(+) (RHEA:12312)
Pathways recorded on its proteins:
- Sulfur metabolism; dibenzothiophene degradation (3)

Swiss-Prot proteins (3 in 3 organisms):
- Rhodococcus erythropolis (Arthrobacter picolinophilus): dszA (Q0ZIH7)
- Rhodococcus erythropolis (strain XP): dszA (Q6WNP3)
- Rhodococcus qingshengii: dszA (P54995)

This is EC 1.14.14.22, dibenzothiophene sulfone monooxygenase.
Class: Oxidoreductases (EC 1.-.-.-) > Acting on paired donors, with incorporation or reduction of molecular oxygen. The oxygen incorporated need not be derived from O2 (EC 1.14.-.-) > With reduced flavin or flavoprotein as one donor, and incorporation of one atom of oxygen (EC 1.14.14.-)
Comments:
- This bacterial enzyme catalyzes a step in the desulfurization pathway of dibenzothiophenes.
- The enzyme forms a two-component system with EC 1.5.1.42, which also interacts with EC 1.14.14.21.
- The flavin-N(5)-oxide that is formed by the enzyme reacts spontaneously with NADH to give oxidized flavin, releasing a water molecule.
